MNXR184919: reaction in the MetaNetX namespace

Reaction: GDP + H(+) + CPD-18682 = GDP-beta-L-fucose + CPD-18681
Mass and charge balanced.
Compounds:
- GDP (MNXM1103285; chebi:58189), C10H12N5O11P2, charge -3, SMILES NC1=NC2=C(N=CN2[C@@H]2O[C@H](COP(=O)([O-])OP(=O)([O-])[O-])[C@@H](O)[C@H]2O)C(=O)N1
- H(+) (MNXM1; mnx:PROTON), H, charge 1, SMILES [H+]
- CPD-18682 (MNXM744270; seedM:cpd36629), C98H175O18*6, charge 0, SMILES [*]CCCCCCCCCCCCC[C@@H]([*])C[C@@H](C)C[C@@H](C)C[C@@H](C)C(=O)O[C@H](CCCCCCCCCCCCC[*]C1=CC=C(O[C@@H]2O[C@@H](C)[C@H](O)[C@@H](O[C@@H]3O[C@@H](C)[C@H](O)[C@@H](O[C@@H]4O[C@@H](C)[C@@H](O)[C@@H](O)[C@@H]4O)[C@H]3O)[C@H]2OC)C=C1)C[C@@H](CCCC[C@H](C)[C@@H](C[*])OC)OC(=O)[C@H](C)C[C@H](C)C[C@H](C)C[C@H]([*])CCCCCCCCCCCCC[*]
- GDP-beta-L-fucose (MNXM1364176; chebi:57273), C16H23N5O15P2, charge -2, SMILES C[C@@H]1O[C@H](OP(=O)([O-])OP(=O)([O-])OC[C@H]2O[C@@H](N3C=NC4=C3N=C(N)NC4=O)[C@H](O)[C@@H]2O)[C@@H](O)[C@H](O)[C@@H]1O
- CPD-18681 (MNXM744299; seedM:cpd36814), C92H165O14*6, charge 0, SMILES [*]CCCCCCCCCCCCC[C@@H]([*])C[C@@H](C)C[C@@H](C)C[C@@H](C)C(=O)O[C@H](CCCCCCCCCCCCC[*]C1=CC=C(O[C@@H]2O[C@@H](C)[C@H](O)[C@@H](O[C@@H]3O[C@@H](C)[C@H](O)[C@@H](O)[C@H]3O)[C@H]2OC)C=C1)C[C@@H](CCCC[C@H](C)[C@@H](C[*])OC)OC(=O)[C@H](C)C[C@H](C)C[C@H](C)C[C@H]([*])CCCCCCCCCCCCC[*]
EC numbers: 2.4.1.M5

The same reaction in each source database:
- ModelSEED rxn43022: GDP-beta-L-fucose + CPD-18681 = GDP + CPD-18682
